Caption: The GABA pathway. Glutamine (Gln) is released by the astrocyte via SNAT3 transporter and is further imported by SNAT1/2 into the GABAergic neuron, where it is metabolized to glutamic acid (Glu) by glutaminases GLS1/2. GAD67/65 converts Glu into GABA (pink polygons), which is then loaded into the SV by VGAT, trafficked to the presynaptic membrane, and released into the synaptic cleft. Once released, GABA interacts with its receptors GABAAR and GABABR, activating Cl– (orange circles) influx by the former, and modulating the activity of the potassium and calcium channels associated with the latter, increasing K+ (green circles) efflux and decreasing Ca2+ (red circles) influx; this, in turn, results in the postsynaptic membrane hyperpolarization. The excess of GABA is taken up by the astrocyte via GAT1 (or GAT3), which simultaneously translocates 2 Na+ ions (light-blue circles) and one Cl– ion. In the astrocyte, GABA is sequentially catabolized by GABA transaminase ABAT and SSA dehydrogenase SSADH into succinic acid, which further enters the Krebs cycle, where it is processed into α-ketoglutarate, the precursor of Glu and Gln
Paper: The Role of GABA Pathway Components in Pathogenesis of Neurodevelopmental Disorders. Ekaterina V. Marilovtseva, et al. Int J Mol Sci. 2025 Oct;26(19). PMC12524522, F5
Pathway figure: GABA pathway
